ModelSEED biochemistry: compounds

1,3-dimethylurate (cpd24189): formula C7H8N4O3, charge 0, mass 196.0; SMILES Cn1c(=O)c2[nH]c(=O)[nH]c2n(C)c1=O; InChIKey OTSBKHHWSQYEHK-UHFFFAOYSA-N; synonyms 1,3-dimethyluric acid; oxytheophylline; MetaCyc CPD-14118; reaction: Theophylline => 1,3-dimethylurate (rxn23395)
4-amino-1,3-benzenediol (cpd24197): formula C6H7NO2, charge 0, mass 125.0; SMILES Nc1ccc(O)cc1O; InChIKey ROCVGJLXIARCAC-UHFFFAOYSA-N; synonyms 4-aminobenzene-1,3-diol; 4-aminoresorcinol; MetaCyc CPD-14135
1-(2-hydroxyphenyl)propane (cpd24201): formula C9H12O, charge 0, mass 136.0; SMILES CCCc1ccccc1O; InChIKey LCHYEKKJCUJAKN-UHFFFAOYSA-N; synonyms 1-hydroxy-2-n-propylbenzene; 2-n-propylphenol; 2-propylphenol; o-propylphenol; MetaCyc CPD-14147; reaction: NADH + O2 + H+ + 1-(2-hydroxyphenyl)propane => H2O + NAD + 1,2-benzenediol, 3-propyl- (rxn23424)
1,4-benzenediol, phenyl- (cpd24210): formula C12H10O2, charge 0, mass 186.0; SMILES Oc1ccc(O)c(-c2ccccc2)c1; InChIKey XCZKKZXWDBOGPA-UHFFFAOYSA-N; synonyms 2,5-dihydroxybiphenyl; 2-phenylhydroquinone; biphenyl-2,5-diol; hydroquinone, phenyl-; phenylhydroquinone; MetaCyc CPD-14169
cholesterol 7alpha,8alpha-epoxide (cpd24217): formula C27H44O2, charge 0, mass 400.0; SMILES CC(C)CCC[C@@H](C)[C@H]1CC[C@@H]2[C@]1(C)CC[C@H]1[C@@]23O[C@@H]3C=C2C[C@@H](O)CC[C@@]21C; InChIKey YYRXEPHIVZZZRW-BSXOSYDZSA-N; MetaCyc CPD-14198
cholestanol 7alpha,8alpha-epoxide (cpd24218): formula C27H46O2, charge 0, mass 402.0; SMILES CC(C)CCC[C@@H](C)C1CCC2[C@]1(C)CCC1[C@@]3(C)CC[C@H](O)CC3C[C@H]3O[C@]123; InChIKey JUEGMZBKIWIYAP-AIHIOHONSA-N; MetaCyc CPD-14199
(+)-alpha-curcumene (cpd24219): formula C15H22, charge 0, mass 202.0; SMILES CC(C)=CCC[C@H](C)c1ccc(C)cc1; InChIKey VMYXUZSZMNBRCN-AWEZNQCLSA-N; synonyms (S)-(-)-alpha-curcumene; 4-[(1S)-1,5-dimethylhex-4-enyl]-1-methylbenzene; MetaCyc CPD-14201
18-methyl-1-nonadecene (cpd24225): formula C20H40, charge 0, mass 280.0; SMILES C=CCCCCCCCCCCCCCCCC(C)C; InChIKey MIFZKKJXDFCYRZ-UHFFFAOYSA-N; MetaCyc CPD-14221
17-methyl-1-nonadecene (cpd24226): formula C20H40, charge 0, mass 280.0; SMILES C=CCCCCCCCCCCCCCCC(C)CC; InChIKey NRDJNVMOHMXHHB-UHFFFAOYSA-N; MetaCyc CPD-14222
1-pentadecene (cpd24228): formula C15H30, charge 0, mass 210.0; SMILES C=CCCCCCCCCCCCCC; InChIKey PJLHTVIBELQURV-UHFFFAOYSA-N; MetaCyc CPD-14227; reaction: H2O2 + H+ + Palmitate => 2 H2O + CO2 + 1-pentadecene (rxn23499)
1-hexadecene (cpd24229): formula C16H32, charge 0, mass 224.0; SMILES C=CCCCCCCCCCCCCCC; InChIKey GQEZCXVZFLOKMC-UHFFFAOYSA-N; MetaCyc CPD-14228
1-heneicosene (cpd24231): formula C21H42, charge 0, mass 294.0; SMILES C=CCCCCCCCCCCCCCCCCCCC; InChIKey JTOGFHAZQVDOAO-UHFFFAOYSA-N; MetaCyc CPD-14230
eicosane (cpd24232): formula C20H42, charge 0, mass 282.0; SMILES CCCCCCCCCCCCCCCCCCCC; InChIKey CBFCDTFDPHXCNY-UHFFFAOYSA-N; MetaCyc CPD-14231
1-eicosadecene (cpd24233): formula C20H40, charge 0, mass 280.0; SMILES C=CCCCCCCCCCCCCCCCCCC; InChIKey VAMFXQBUQXONLZ-UHFFFAOYSA-N; synonyms 1-eicosene; 1-icosadecene; 1-icosene; MetaCyc CPD-14232
19-methyl-1-eicosadecene (cpd24234): formula C21H42, charge 0, mass 294.0; SMILES C=CCCCCCCCCCCCCCCCCC(C)C; InChIKey YBPLKZNHCWRDMV-UHFFFAOYSA-N; synonyms 19-methyl-1-eicosene; 19-methyl-1-icosadecene; 19-methyl-1-icosene; MetaCyc CPD-14233
17-methyl-1-octadecene (cpd24235): formula C19H38, charge 0, mass 266.0; SMILES C=CCCCCCCCCCCCCCCC(C)C; InChIKey QFSPMMYUOXFQLF-UHFFFAOYSA-N; MetaCyc CPD-14235
16-methyl-1-heptadecene (cpd24236): formula C18H36, charge 0, mass 252.0; SMILES C=CCCCCCCCCCCCCCC(C)C; InChIKey YYKNUHDZGPGUAU-UHFFFAOYSA-N; MetaCyc CPD-14236
15-methyl-1-heptadecene (cpd24237): formula C18H36, charge 0, mass 252.0; SMILES C=CCCCCCCCCCCCCC(C)CC; InChIKey UAXCRWUQMVWUSB-UHFFFAOYSA-N; MetaCyc CPD-14237
hentriaconta-3,6,9,12,19,22,25,28-octaene-16-one (cpd24243): formula C31H46O, charge 0, mass 434.0; SMILES CC/C=C\C/C=C\C/C=C\C/C=C\CCC(=O)CC/C=C\C/C=C\C/C=C\C/C=C\CC; InChIKey SHEUZXKTWNTOSU-CKKCRWTASA-N; MetaCyc CPD-14243; reaction: H+ + hentriaconta-3,6,9,12,19,22,25,28-octaene-16-one-15-oate => CO2 + hentriaconta-3,6,9,12,19,22,25,28-octaene-16-one (rxn23508)
4,7,10,13-hexadecatetraeneoate (cpd24244): formula C16H23O2, charge -1, mass 248.0; SMILES CC/C=C\C/C=C\C/C=C\C/C=C\CCC(=O)[O-]; InChIKey IVTCJQZAGWTMBZ-LTKCOYKYSA-M; synonyms (4Z,7Z,10Z,13Z)-hexadecatetra-4,7,10,13-eneoate; (4Z,7Z,10Z,13Z)-hexadecatetra-4,7,10,13-enoate; (4Z,7Z,10Z,13Z)-hexadecatetraeneoate; (4Z,7Z,10Z,13Z)-hexadecatetraenoate; hexadeca-4,7,10,13-tetraenoate; MetaCyc CPD-14244
1,8-heptadecadiene (cpd24247): formula C17H32, charge 0, mass 236.0; SMILES C=CCCCCC/C=C\CCCCCCCC; InChIKey ZCNSOBXQEHNQMJ-ICFOKQHNSA-N; synonyms 1E,8Z-heptadecadiene; MetaCyc CPD-14249; reaction: H2O2 + H+ + Oleate => 2 H2O + CO2 + 1,8-heptadecadiene (rxn23500)
1,8,11-heptadecatriene (cpd24248): formula C17H30, charge 0, mass 234.0; SMILES C=CCCCCC/C=C\C/C=C\CCCCC; InChIKey XFZBIINLEPBMDY-NERFDCTISA-N; synonyms 1E,8Z,11Z-heptadecatriene; MetaCyc CPD-14250; reaction: H2O2 + H+ + Linoleate => 2 H2O + CO2 + 1,8,11-heptadecatriene (rxn23501)
1,8,11,14-heptadecatetraene (cpd24249): formula C17H28, charge 0, mass 232.0; SMILES C=CCCCCC/C=C\C/C=C\C/C=C\CC; InChIKey JXRNMQDTJAQLAQ-UTZXOHNXSA-N; synonyms 1E,8Z,11Z,14Z-heptadecatetraene; MetaCyc CPD-14251; reaction: H2O2 + H+ + Linolenate => 2 H2O + CO2 + 1,8,11,14-heptadecatetraene (rxn23502)
1,14-nonadecadiene (cpd24250): formula C19H36, charge 0, mass 264.0; SMILES C=CCCCCCCCCCCC/C=C/CCCC; InChIKey MYTTWBLCPBFMFR-ZRDIBKRKSA-N; MetaCyc CPD-14252
arachidoyl dodecanoate (cpd24262): formula C32H64O2, charge 0, mass 480.0; SMILES CCCCCCCCCCCCCCCCCCCC(=O)OCCCCCCCCCCCC; InChIKey GFFYHZLIDINABP-UHFFFAOYSA-N; synonyms dodecyl arachidate; dodecyl icosanoate; MetaCyc CPD-14270; reaction: Icosanoyl-CoA + 1-Dodecanol <=> CoA + arachidoyl dodecanoate (rxn25516)
(11Z)-eicos-11-enoyl-CoA (cpd24275): formula C41H68N7O17P3S, charge -4, mass 1059.0; SMILES CCCCCCCC/C=C\CCCCCCCCCC(=O)SCCN=C([O-])CCN=C([O-])[C@H](O)C(C)(C)COP(=O)(O)OP(=O)(O)OC[C@H]1O[C@@H](n2cnc3c(N)ncnc32)[C@H](O)[C@@H]1OP(=O)([O-])[O-]; InChIKey ZDRKXADSROCWCG-FVLDFCIYSA-J; synonyms 20:1 cis-11; 20:1(n-11); MetaCyc CPD-14291
(+)-6-exo-hydroxycamphor (cpd24281): formula C10H16O2, charge 0, mass 168.0; SMILES CC1(C)[C@H]2CC(=O)[C@]1(C)[C@@H](O)C2; InChIKey UNOCSJVDJYDPTN-FWWHASMVSA-N; synonyms (1S,4R,6S)-6-hydroxy-1,7,7-trimethylbicyclo[2.2.1]heptan-2-one; MetaCyc CPD-14301; ChEBI 64786; reaction: NADPH + O2 + H+ + D-Camphor => H2O + NADP + (+)-6-exo-hydroxycamphor (rxn23582)
N-methyl-D-alanine (cpd24282): formula C4H9NO2, charge 0, mass 103.0; SMILES C[NH2+][C@H](C)C(=O)[O-]; InChIKey GDFAOVXKHJXLEI-GSVOUGTGSA-N; MetaCyc CPD-14303
(1S)-alpha-campholonate (enol form) (cpd24284): formula C10H15O3, charge -1, mass 184.0; SMILES CC1=C(O)C[C@@H](CC(=O)[O-])C1(C)C; InChIKey URJCZGFYOSRITQ-ZETCQYMHSA-M; synonyms (1S)-alpha-campholonate (keto form); [(1S)-2,2,3-trimethyl-4-oxocyclopentyl]acetate; [(1S)-4-hydroxy-2,2,3-trimethylcyclopent-3-en-1-yl]acetate; [(1S)-4-hydroxy-2,2,3-trimethylcyclopent-3-enyl]acetate; MetaCyc CPD-14305, CPD-14306; ChEBI 64894; reaction: H+ + (1S)-alpha-campholonate (enol form) => H2O + 6-oxocamphor (rxn23590)
[(1S,3R)-2,2,3-trimethyl-4-oxocyclopentyl]acetate (cpd24285): formula C10H15O3, charge -1, mass 184.0; SMILES C[C@H]1C(=O)C[C@@H](CC(=O)[O-])C1(C)C; InChIKey VRCGDJCVKWWRME-BQBZGAKWSA-M; MetaCyc CPD-14307
[(1S,3S)-2,2,3-trimethyl-4-oxocyclopentyl]acetate (cpd24286): formula C10H15O3, charge -1, mass 184.0; SMILES C[C@@H]1C(=O)C[C@@H](CC(=O)[O-])C1(C)C; InChIKey VRCGDJCVKWWRME-RQJHMYQMSA-M; MetaCyc CPD-14308
sporulenol (cpd24288): formula C35H58O, charge 0, mass 494.0; SMILES CC1=CCC([C@H](C)CC[C@H]2[C@@]3(C)CC[C@H]4[C@@](C)(CC[C@H]5C(C)(C)CCC[C@]45C)[C@@H]3CC[C@@]2(C)O)=CC1; InChIKey XKBZJGQFALBSTF-ZCSSEQLUSA-N; synonyms (2R,4aS,4bR,6aS,10aS,10bR,12aS)-2,4b,7,7,10a,12a-hexamethyl-1-[(3R)-3-(4-methylcyclohexa-1,4-dien-1-yl)butyl]octadecahydrochrysen-2-ol; MetaCyc CPD-14311; ChEBI 67182; reaction: H2O + tetraprenyl-beta-curcumene => sporulenol (rxn23595)
bisphosphatidylglycerol (cpd24290): MetaCyc CPD-14316
prodeoxyviolacein (cpd24295): formula C20H13N3O, charge 0, mass 311.0; SMILES O=C1N=C(c2c[nH]c3ccccc23)C=C1c1c[nH]c2ccccc12; InChIKey FJERIADMHRRYAW-UHFFFAOYSA-N; MetaCyc CPD-14322; reaction: O2 + H+ + protodeoxyviolaceinate => H2O + CO2 + prodeoxyviolacein (rxn23607)
(3S)-11-cis-3-hydroxyretinal (cpd24298): formula C20H28O2, charge 0, mass 300.0; SMILES CC1=C(/C=C/C(C)=C/C=C\C(C)=C\C=O)C(C)(C)C[C@@H](O)C1; InChIKey QPRQNCDEPWLQRO-GQSKFBJNSA-N; synonyms (3S)-3-hydroxy-11-cis-retinal; KEGG C20428; MetaCyc CPD-14328
(4R)-4-hydroxy-11-cis-retinal (cpd24300): formula C21H30O, charge 0, mass 298.0; SMILES CC1=C(/C=C/C(C)=C/C=C\C(C)=C\C=O)C(C)(C)CC[C@H]1C; InChIKey CQQHREZJJCEPAW-BPYOLVTBSA-N; MetaCyc CPD-14331
(3S)-all-trans-3-hydroxyretinal (cpd24302): formula C20H28O2, charge 0, mass 300.0; SMILES CC1=C(/C=C/C(C)=C/C=C/C(C)=C/C=O)C(C)(C)C[C@@H](O)C1; InChIKey QPRQNCDEPWLQRO-IRVDFSNZSA-N; KEGG C20429; MetaCyc CPD-14335
(3R)-all-trans-3-hydroxyretinol (cpd24303): formula C20H30O2, charge 0, mass 302.0; SMILES CC1=C(/C=C/C(C)=C/C=C/C(C)=C/CO)C(C)(C)C[C@H](O)C1; InChIKey OBODKGDXEIUEIH-ZCEAMUHZSA-N; MetaCyc CPD-14337
(3S)-all-trans-3-hydroxyretinol (cpd24304): formula C20H30O2, charge 0, mass 302.0; SMILES CC1=C(/C=C/C(C)=C/C=C/C(C)=C/CO)C(C)(C)C[C@@H](O)C1; InChIKey OBODKGDXEIUEIH-IRVDFSNZSA-N; MetaCyc CPD-14338
(3R)-11-cis-3-hydroxyretinol (cpd24305): formula C20H30O2, charge 0, mass 302.0; SMILES CC1=C(/C=C/C(C)=C/C=C\C(C)=C\CO)C(C)(C)C[C@H](O)C1; InChIKey OBODKGDXEIUEIH-NIKQCJNBSA-N; synonyms (3R)-3-hydroxy-11-cis-retinol; MetaCyc CPD-14339
(3S)-11-cis-3-hydroxyretinol (cpd24306): formula C20H30O2, charge 0, mass 302.0; SMILES CC1=C(/C=C/C(C)=C/C=C\C(C)=C\CO)C(C)(C)C[C@@H](O)C1; InChIKey OBODKGDXEIUEIH-GQSKFBJNSA-N; synonyms (3S)-3-hydroxy-11-cis-retinol; MetaCyc CPD-14340
(+)-iso-italicene (cpd24307): formula C15H24, charge 0, mass 204.0; SMILES CC1=C[C@@H]2C(C)(C)[C@H]3CC[C@@H](C)[C@@]23CC1; InChIKey BWAXOYJGXIEEOE-RGCMKSIDSA-N; synonyms (+)-isoitalicene; MetaCyc CPD-14342; reaction: Farnesyldiphosphate <=> PPi + (+)-iso-italicene (rxn23630)
2-amino-5-hydroxybenzoate (cpd24309): formula C7H6NO3, charge -1, mass 153.0; SMILES Nc1cc(O)ccc1C(=O)[O-]; InChIKey DPELYVFAULJYNX-UHFFFAOYSA-M; synonyms 4-hydroxyanthranilate; 4-hydroxyanthranilic acid; 5-hydroxyanthranilate; 5-hydroxyanthranilic acid; MetaCyc CPD-14344
4-nitroanthranilate (cpd24310): formula C7H5N2O4, charge -1, mass 182.0; SMILES Nc1cc([N+](=O)[O-])ccc1C(=O)[O-]; InChIKey UEALKTCRMBVTFN-UHFFFAOYSA-M; synonyms 4-nitrroanthranilic acid; MetaCyc CPD-14345
premithramycinone G (cpd24321): formula C23H15O10, charge -1, mass 452.0; SMILES CC(=O)CC(=O)C1(O)c2cc3c(c(O)c2C(=O)[C-]1C(C)=O)C(=O)c1c(O)cc(O)cc1C3=O; InChIKey RSECQWCOLRWJFW-UHFFFAOYSA-N; MetaCyc CPD-14366; reaction: O2 + H+ + 1-[4,5,7,10-tetrahydroxy-3-(3-oxobutanoyl)anthracen-2-yl]pentane-1,2,4-trione => H2O + premithramycinone G (rxn23642)
4-phenylbutanoic acid (cpd24322): formula C10H11O2, charge -1, mass 164.0; SMILES O=C([O-])CCCc1ccccc1; InChIKey OBKXEAXTFZPCHS-UHFFFAOYSA-M; synonyms 4-phenylbutanoate; 4-phenylbutyrate; 4-phenylbutyric acid; benzenebutanoic acid; benzenebutyric acid; MetaCyc CPD-14367; reaction: ATP + CoA + 4-phenylbutanoic acid <=> PPi + AMP + 4-phenylbutanoyl-Coa (rxn60362)
5-phenylpentanoic acid (cpd24323): formula C11H13O2, charge -1, mass 178.0; SMILES O=C([O-])CCCCc1ccccc1; InChIKey BYHDDXPKOZIZRV-UHFFFAOYSA-M; synonyms 5-phenylpentanoate; 5-phenylvalerate; 5-phenylvaleric acid; benzenepentanoic acid; phenylpentanoic acid; phenylvaleric acid; MetaCyc CPD-14368